Organism: Homo sapiens
Assembly: Heterotetramer

Components:
- FBXO24 (F-box only protein 24, UniProt O75426), 1 copy
- RBX1 (E3 ubiquitin-protein ligase RBX1, UniProt P62877), 1 copy
- SKP1 (S-phase kinase-associated protein 1, UniProt P63208), 1 copy
- CUL1 (Cullin-1, UniProt Q13616), 1 copy

EC: 2.3.2.32
PDB structures: 1LDJ
Evidence: biological system reconstruction evidence based on inference from background scientific knowledge used in manual assertion (ECO:0005547)
References: PMID 25582197, PMID 32828318, PMID 34445249, PMID 15520277

Complex: SCF E3 ubiquitin ligase complex, FBXO24 variant
Complex Portal accession: CPX-7963
Also called: SCF-FBXO24 complex; CRL1-FBXO24 complex; SCF-FBX24 complex

E3 ubiquitin ligase which catalyzes the transfer of ubiquitin from an E2 enzyme to a substrate bound to a substrate receptor by promoting the formation of an isopeptide bond between the Ub carboxy-terminus and specific lysine side chains on the substrate. SCF-FBXO24 target proteins include the arginine methyltransferase PRMT6 (Q96LA8) and the nucleoside diphosphate kinase A (P15531) thus regulating cell proliferation.

Properties: The cullin protein (CUL1) acts as an assembly factor that provides a scaffold for assembly of a RING box-domain protein (RBX1), the adaptor protein (SKP1) and a substrate receptor. CUL1 consists of an N-terminal helical region that adopts a long stalk-like structure and binds the SKP1-F box protein, and a C-terminal globular domain that binds RBX1. CUL1 binds the SKP1-F box protein complex through the N-terminal portion of its first cullin repeat interacting with both SKP1 and the F-box motif

Gene Ontology: SCF ubiquitin ligase complex (GO:0019005); SCF-dependent proteasomal ubiquitin-dependent protein catabolic process (GO:0031146); ubiquitin binding (GO:0043130); ubiquitin protein ligase activity (GO:0061630)